MNXR164362: 3,4-dihydroxybenzoate--[aryl-carrier protein] ligase

Reaction: a holo-[aryl-carrier protein] + 3,4-dihydroxybenzoate + ATP = diphosphate + O-[S-(3,4-dihydroxybenzoyl)pantetheine-4'-phosphoryl]serine residue + AMP
Mass and charge balanced.
Compounds:
- a holo-[aryl-carrier protein] (MNXM1089763; metacycM:Holo-Aryl-Carrier-Proteins), C14H25N3O8PS*2, charge -1, SMILES [*]N[C@@H](COP(=O)([O-])OCC(C)(C)[C@@H](O)C(=O)NCCC(=O)NCCS)C([*])=O
- 3,4-dihydroxybenzoate (MNXM1137687; chebi:36241), C7H5O4, charge -1, SMILES O=C([O-])C1=CC(O)=C(O)C=C1
- ATP (MNXM3; chebi:30616), C10H12N5O13P3, charge -4, SMILES NC1=NC=NC2=C1N=CN2[C@@H]1O[C@H](COP(=O)([O-])OP(=O)([O-])OP(=O)([O-])[O-])[C@@H](O)[C@H]1O
- diphosphate (MNXM11; chebi:33019), HO7P2, charge -3, SMILES [H]OP(=O)([O-])OP(=O)([O-])[O-]
- O-[S-(3,4-dihydroxybenzoyl)pantetheine-4'-phosphoryl]serine residue (MNXM6851; chebi:144963), C21H29N3O11PS*2, charge -1, SMILES [*]N[C@@H](COP(=O)([O-])OCC(C)(C)[C@@H](O)C(=O)NCCC(=O)NCCSC(=O)C1=CC=C(O)C(O)=C1)C([*])=O
- AMP (MNXM728294; chebi:456215), C10H12N5O7P, charge -2, SMILES NC1=NC=NC2=C1N=CN2[C@@H]1O[C@H](COP(=O)([O-])[O-])[C@@H](O)[C@H]1O
EC numbers: 6.2.1.62 (3,4-dihydroxybenzoate--[aryl-carrier protein] ligase)

The same reaction in each source database:
- MetaCyc RXN-19494: protocatechuate + a holo-[aryl-carrier protein] + ATP => a 3,4-dihydroxybenzoyl-[aryl-carrier protein] + AMP + diphosphate
